Reaction: H+ + NADPH + O2 + Testosterone <-> H2O + NADP+ + Formate + Estradiol-17beta (SABIO-RK)

Homo sapiens: aromatase (EC 1.14.14.14), CYP19A1 (P11511). Source: A site-directed mutagenesis study of human placental aromatase (PMID 1730667).
  H+ + NADPH + O2 + Testosterone => NADP+ + Formate + Estradiol-17beta + H2O; tissue placenta; recombinant; Vmax 1.311e-11 ± 5e-12 mol s^-1 g^-1, Km(Testosterone) 6.67e-08 ± 1.24e-08 M
  H+ + Testosterone + NADPH + O2 => NADP+ + H2O + Formate + Estradiol-17beta; tissue placenta
  Testosterone + O2 + NADPH + H+ => Formate + NADP+ + Estradiol-17beta + H2O; tissue placenta
  NADPH + Testosterone + H+ + O2 => NADP+ + H2O + Formate + Estradiol-17beta; tissue placenta
  NADPH + H+ + Testosterone + O2 => NADP+ + Formate + Estradiol-17beta + H2O; tissue placenta
  NADPH + H+ + Testosterone + O2 => H2O + Estradiol-17beta + Formate + NADP+; tissue placenta
  NADPH + O2 + H+ + Testosterone => H2O + Formate + Estradiol-17beta + NADP+; tissue placenta